CYTL1
Organism: Homo sapiens
Protein name: Cytokine-like protein 1

Receptors in cell-cell communication lists:
CCR2 (C-C chemokine receptor type 2): listed by ConnectomeDB2025, LIANA consensus, NicheNet v2, connectomeDB2020; secreted ligand; PMID 27084102